Pathway: 7-cyano-7-deazaguanine biosynthesis
Organism: Aeropyrum pernix (strain ATCC 700893 / DSM 11879 / JCM 9820 / NBRC 100138 / K1)

Class: Purine metabolism

Member: 7-cyano-7-deazaguanine synthase, gene queC (APE_1470.1), UniProt Q9YBY0, EC 6.3.4.20
  7-carboxy-7-carbaguanine + NH4(+) + 2 ATP => 7-cyano-7-carbaguanine + 2 AMP + 2 diphosphate + 2 H(+) [RHEA:27982]
  7-carboxy-7-carbaguanine + ATP + H(+) => 7-carboxyadenylyl-7-carbaguanine + diphosphate [RHEA:85175]
  7-carboxyadenylyl-7-carbaguanine + NH4(+) => 7-amido-7-carbaguanine + AMP + 2 H(+) [RHEA:85179]
  7-amido-7-carbaguanine + ATP => 7-iminomethyladenylyl-7-carbaguanine + diphosphate [RHEA:85183]
  7-iminomethyladenylyl-7-carbaguanine => 7-cyano-7-carbaguanine + AMP + H(+) [RHEA:85187]
  Cofactors: Zn(2+)
  Function: Catalyzes the ATP-dependent conversion of 7-carboxy-7-deazaguanine (CDG) to 7-cyano-7-deazaguanine (preQ(0)).
  Evidence for the pathway: by sequence model
